OptFlux repository model iCyn731: Exchange and demand reactions
Organism: an organism that the file does not name
56 reactions.

Boundary reactions, extracellular, both ways: CO2; H+; H2O; H2CO3; Mg; NH3; Photosystem 1 photon; Photosystem 2 photon; Phosphate; Sulfate; Na+; Nitrate; Ca2+; Co2+; Cu2+; Fe2+; fe3; K+; Mn2+; Molybdate; Ni2+; Zn2+.
Boundary reactions, extracellular, leaves the system: CO; O2; D-Glucose; Formate; N-Acetyl-D-mannosamine; D-Alanine; S-Adenosyl-L-methionine; Arsenite; L-Asparagine; L-Aspartate; Ethanol; Galactose; D-Glutamate; Glycine; Glycerol; Glycolate; H2; H2S; L-Isoleucine; L-Alanine; L-Glutamate; L-Glutamine; L-Leucine; L-Proline; D-Lactate; L-Lactate; D-Methionine; L-Methionine; N2; Nitrite; L-Valine; tungstate; Thyminose.
Boundary reactions, cytosol, leaves the system: Glycogen.